Organism: Homo sapiens
Source: UbiBrowser, known E3 ligase substrates

Substrates (6):
- SNAI1 (snail family transcriptional repressor 1): PMID 32657545
- TP53 (tumor protein p53)
- BCL6 (BCL6 transcription repressor): PMID 22113614
- DTL (denticleless E3 ubiquitin protein ligase adapter): PMID 23478441
- TRAF3 (TNF receptor associated factor 3): PMID 36897010
- PRDM1 (PR/SET domain 1): PMID 22199232

E3 family: F-box
E3 ubiquitin ligase: FBXO11 (F-box protein 11)
